hepatocyte growth factor-like protein
KEGG ortholog K23441
Symbol: MST1

Pathways
- Calcium signaling pathway (map04020)

Diseases
- Inflammatory bowel disease (IBD) (H01227)
- Ulcerative colitis (H01466)

Functional classification
- KEGG Orthology (KO) > Brite Hierarchies > Protein families: metabolism > Peptidases and inhibitors
- Peptidases and inhibitors > Serine peptidases > Family S1: chymotrypsin family

Genes in model organisms
- Homo sapiens (human): MST1
- Mus musculus (house mouse): Mst1
- Rattus norvegicus (rat): Mst1
- Danio rerio (zebrafish): mst1

References
- Han S et al. Characterization of the DNF15S2 locus on human chromosome 3: identification of a gene coding for four kringle domains with homology to hepatocyte growth factor. Biochemistry 30:9768-80 (1991) PMID:1655021
